Reaction catalysed:
- erythromycin D + NADPH + O2 + H(+) = erythromycin C + NADP(+) + H2O
Rhea reactions: erythromycin D + NADPH + O2 + H(+) = erythromycin C + NADP(+) + H2O (RHEA:32631)
Cofactors recorded on its proteins: heme b (1)
Pathways recorded on its proteins:
- Antibiotic biosynthesis; erythromycin biosynthesis (1)

Swiss-Prot proteins (1 in 1 organisms):
- Saccharopolyspora erythraea (strain ATCC 11635 / DSM 40517 / JCM 4748 / NBRC 13426 / NCIMB 8594 / NRRL 2338): eryK (P48635)

This is EC 1.14.13.154, erythromycin 12 hydroxylase.
Class: Oxidoreductases (EC 1.-.-.-) > Acting on paired donors, with incorporation or reduction of molecular oxygen. The oxygen incorporated need not be derived from O2 (EC 1.14.-.-) > With NADH or NADPH as one donor, and incorporation of one atom of oxygen (EC 1.14.13.-)
Comments:
- The enzyme is responsible for the C-12 hydroxylation of the macrolactone ring, one of the last steps in erythromycin biosynthesis.
- It shows 1200-1900-fold preference for erythromycin D over the alternative substrate erythromycin B.
